Drug: Diclofenac etalhyaluronate (USAN/INN)
KEGG drug D11266

Efficacy:
  Anti-inflammatory

Comment:
  Treatment of signs and symptoms of osteoarthritis of the knee
  Chemical structure group: DG02959
  Product (DG02959): D11020<JP>

Cross-references:
  CAS: 1608089-20-8
  PubChem: 384585244
  » Japanese version   » Back
